A drug

[Properties]
- Formula: C13H11NO2
- Exact mass: 213.0790
- Mol weight: 213.23

[Efficacy]
- Vasodilator

This drug is Benzyl nicotinate (JAN).
KEGG drug D01419
Also called: Nicotinic acid benzyl ester

[Classification]
- Anatomical Therapeutic Chemical (ATC) classification > C CARDIOVASCULAR SYSTEM > C04 PERIPHERAL VASODILATORS > C04A PERIPHERAL VASODILATORS > C04AC Nicotinic acid and derivatives > C04AC01 Nicotinic acid
- Anatomical Therapeutic Chemical (ATC) classification > C CARDIOVASCULAR SYSTEM > C10 LIPID MODIFYING AGENTS > C10A LIPID MODIFYING AGENTS, PLAIN > C10AD Nicotinic acid and derivatives > C10AD02 Nicotinic acid
- Classification of Japanese OTC drugs > Agents for integumentary system > 57 Analgesic, antipruritic, astringent, and anti-inflammatory remedies (incl. gel patches)
- Risk category of Japanese OTC drugs > Third-class OTC drugs > Inorganic and organic chemicals > Benzyl nicotinate

[Comment]
- Nicotinic acid derivative
- Same as: C12865
- ATC code: C04AC01 C10AD02
- Chemical structure group: DG00282
- Product (DG00282): D00049<US>

[Cross-references]
- CAS: 94-44-0
- PubChem: 7848482
- ChEBI: 31268
- PDB-CCD: 0OM[PDBj]
- LigandBox: D01419
- J-GLOBAL: J60.115B
